Published model iCB925: Reactions with no subsystem
Organism: an organism that the file does not name
249 reactions and 235 genes.

1. 25DHGR
   e2maa + h + nadph <=> emhbut + nadp  (cytoplasm)
   Genes: Cbei_3512 or Cbei_3724

2. 2ALKRED
   hxdcal + nadp <=> 2thexdec + h + nadph  (cytoplasm)
   Genes: Cbei_0379

3. 2INST
   2ins + gln-L => 2kgtmt + scyins  (cytoplasm)
   Genes: Cbei_4882 or Cbei_4711

4. 3BUTCOAI
   4hbcoa => 3butcoa + h2o  (cytoplasm)
   Genes: Cbei_2100

5. 3BUTISOM
   3butcoa => b2coa  (cytoplasm)
   Genes: Cbei_2100

6. 3ISPD
   hicit + nad <=> 2oxoadp + co2 + nadh  (cytoplasm)
   Genes: Cbei_0216

7. 3OACPRD
   3hmbcoa + nad <=> 2maacoa + h + nadh  (cytoplasm)
   Genes: Cbei_1071

8. A3H6PFL
   fald + 4 h + ru5p-D <=> arabhp  (cytoplasm)
   Genes: Cbei_4647

9. AAFH
   arab + 3 h2o => 3 arab-L  (cytoplasm)
   Genes: Cbei_2360

10. ACAAPL
   adcobhex + amprop + atp => adocbi + adp + 2 h + pi  (cytoplasm)
   Genes: Cbei_1268

11. ACBIPGT2
   adocbi + gtp => adocbip + gdp + h  (cytoplasm)
   Genes: Cbei_1264

12. ACNMCTDT
   acnmt + ctp + h <=> cmpacnmt + ppi  (cytoplasm)
   Genes: Cbei_4281

13. ACOAD10
   2mbcoa + fad => 2mb2coa + fadh2  (cytoplasm)
   Genes: Cbei_0322

14. ADMHAH
   h2o + n6all26d <=> 26dap-LL + ac  (cytoplasm)
   Genes: Cbei_1386

15. ACK
   actp + adp <=> ac + atp  (cytoplasm)
   Genes: Cbei_1165

16. COAT1
   aacoa + ac => acac + accoa  (cytoplasm)
   Genes: Cbei_4614 or Cbei_4612

17. ADC
   acac + h => acetone + co2  (cytoplasm)
   Genes: Cbei_3835

18. ACACT1
   2 accoa <=> aacoa + coa  (cytoplasm)
   Genes: Cbei_0411 or Cbei_3630

19. COAT2
   aacoa + but => acac + btcoa  (cytoplasm)
   Genes: Cbei_2654 or Cbei_2653 or Cbei_3834 or Cbei_3833 or Cbei_4614 or Cbei_4612

20. BCOPBT
   btcoa + pi <=> butylphos + coa  (cytoplasm)
   Genes: Cbei_0203

21. BUTK
   adp + butylphos => atp + but  (cytoplasm)
   Genes: Cbei_4006 or Cbei_4609 or Cbei_0204

22. BUTALD
   btcoa + h + nadh => btal + coa + nad  (cytoplasm)
   Genes: Cbei_0305

23. BUTOHDx
   btal + h + nadh => butoh + nad  (cytoplasm)
   Genes: Cbei_2421

24. BUTOHDy
   btal + h + nadph => butoh + nadp  (cytoplasm)
   Genes: Cbei_2421

25. HACD1y
   aacoa + h + nadph => 3hbcoa + nadp  (cytoplasm)
   Genes: Cbei_0325

26. ACCOACDL
   accoa + carbbiocarbcprot <=> biocprot + malcoa  (cytoplasm)
   Genes: Cbei_1077 or Cbei_2754

27. BTNCC
   atp + biocprot + hco3 => adp + carbbiocarbcprot + h + pi  (cytoplasm)
   Genes: Cbei_1075 or Cbei_2754

28. CHOACT
   accoa + chlamph <=> chlamph3ac + coa  (cytoplasm)
   Genes: Cbei_3515 or Cbei_3217 or Cbei_2295

29. MALTAT
   accoa + malt => acmalt + coa  (cytoplasm)
   Genes: Cbei_3438 or Cbei_3719

30. PTA
   accoa + pi <=> actp + coa  (cytoplasm)
   Genes: Cbei_3402 or Cbei_1164

31. ADSL1
   dcamp => amp + fum  (cytoplasm)
   Genes: Cbei_1221

32. CANV
   cansuc <=> canv-L + fum  (cytoplasm)
   Genes: Cbei_4516

33. ADSL2
   25aics => aicar + fum  (cytoplasm)
   Genes: Cbei_1221

34. PRAICPPRT
   aicar + ppi <=> amimdecarbam + prpp  (cytoplasm)
   Genes: Cbei_1539

35. FMPDP
   5FU + 3 h + prpp <=> 5fluoromp + ppi  (cytoplasm)
   Genes: Cbei_1006

36. MTHMPRNDP
   6methylmercpt + h + prpp => 6meth5mpribnucl + ppi  (cytoplasm)
   Genes: Cbei_0099 or Cbei_4228

37. TGMPDP
   prpp + thiogn => 6thiogump + h + ppi  (cytoplasm)
   Genes: Cbei_0099 or Cbei_4228

38. THMPDP
   2 h + mrcptprn + prpp => 6t5mp + ppi  (cytoplasm)
   Genes: Cbei_0099 or Cbei_4228

39. TMPNADOR
   6t5mp + h2o + nad => 6thioxan5mp + 3 h + nadh  (cytoplasm)
   Genes: Cbei_0331 or Cbei_2114

40. TXMPGAL
   6thioxan5mp + atp + gln-L + h2o => 6thiogump + amp + glu-L + 2 h + ppi  (cytoplasm)
   Genes: Cbei_0332

41. 3SALATA
   3sala + akg + h <=> 3snpyr + glu-L  (cytoplasm)
   Genes: Cbei_4316 or Cbei_4794

42. ADAHTA
   akg + n6all26d <=> glu-L + nal2a6o  (cytoplasm)
   Genes: Cbei_1792

43. APAT2
   akg + ala-B <=> glu-L + msa  (cytoplasm)
   Genes: Cbei_4347

44. N2AASAAT
   glu-L + n2aasa => akg + n2al  (cytoplasm)
   Genes: Cbei_4520

45. GLUSF
   akg + fdxrd + gln-L + 2 h => fdxox + 2 glu-L  (cytoplasm)
   Genes: Cbei_4204

46. FDXNRx
   fdxrd + h + nad <=> fdxox + nadh  (cytoplasm)

47. PROTEIN
   0.808 ala-L + 0.209 arg-L + 0.572 asn-L + 0.494 asp-L + 39.95 atp + 0.115 cys-L + 0.188 gln-L + 0.578 glu-L + 1.127 gly + 39.95 h2o + 0.098 his-L + 0.877 ile-L + 0.79 leu-L + 0.685 lys-L + 0.197 met-L + 0.295 phe-L + 0.282 pro-L + 0.763 ser-L + 0.492 thr-L + 0.04 trp-L + 0.25 tyr-L + 0.633 val-L => 39.95 adp + 39.95 pi + protein_met  (cytoplasm)

48. biomass
   40 atp + 0.0432 carbo_met + 0.026 dna_met + 40 h2o + 0.1008 peptido_met + 0.076 plipid_met + 0.5284 protein_met + 0.0655 rna_met + 0.1106 teich_met + 0.0495 trace_met => 40 adp + 40 pi  (cytoplasm)

49. SACCD1x
   h2o + nad + saccrp-L <=> L2aadp6sa + glu-L + h + nadh  (cytoplasm)
   Genes: Cbei_4409

50. OPDC
   h + msa => acald + co2  (cytoplasm)
   Genes: Cbei_4408

51. ALCD2
   etoh + nad <=> acald + h + nadh  (cytoplasm)
   Genes: Cbei_0305

52. AGHY
   arog-L => co2 + h2o + phe-L  (cytoplasm)
   Genes: Cbei_4573

53. AGMIH
   agm + h2o => carbputr + nh4  (cytoplasm)
   Genes: Cbei_1922

54. CPAH
   carbputr + h2o + 2 h => co2 + nh4 + ptrc  (cytoplasm)
   Genes: Cbei_1921

55. AHDHPT
   25diamoxpyrm => ahdt + h2o  (cytoplasm)
   Genes: Cbei_2540

56. AHSAL
   achms + trdrd + tsul => ac + h + hcys-L + so3 + trdox  (cytoplasm)
   Genes: Cbei_0766 or Cbei_3543

57. ADSR
   amp + fad + 2 h + so3 <=> aps + fadh2  (cytoplasm)
   Genes: Cbei_4189

58. HSFOR
   3 fdxrd + 8 h + so3 => 3 fdxox + 3 h2o + h2s  (cytoplasm)
   Genes: Cbei_3024

59. AICL
   5amimcarb + h => 5amimid + co2  (cytoplasm)
   Genes: Cbei_4408

60. ALCDFE
   h + nadh + sucsal <=> 4ohbut + nad  (cytoplasm)
   Genes: Cbei_4933

61. ALMM
   alac-S + h => 3h3mob  (cytoplasm)
   Genes: Cbei_0218

62. DHMBDH
   23dhmb + nadp <=> 3h3mob + nadph  (cytoplasm)
   Genes: Cbei_0218

63. AMACAPT
   15dap + ametam => 5mta + aminopropylcdvn + h  (cytoplasm)
   Genes: Cbei_4410

64. AMAOT
   8aonn + amet => amob + dann  (cytoplasm)
   Genes: Cbei_4347

65. AMAPE
   Nactetyl6p + h2o <=> acgam6p + 2 h + lac-D  (cytoplasm)
   Genes: Cbei_1917

66. R311-RXN, EC 3.5.1.4
   aa + h2o + h => acryl + nh4  (cytoplasm)
   Genes: Cbei_2128 or Cbei_2077

67. AMIDOT
   anNH + h2o => archdnt + etha  (cytoplasm)
   Genes: Cbei_2128

68. APAAH
   amnpentam + h2o <=> amnpent + nh4  (cytoplasm)
   Genes: Cbei_4352

69. APPNADOR
   aldpmnd + 2 h + nadh => acphosphmd + nad  (cytoplasm)
   Genes: Cbei_0305

70. ASAL2
   acser + seln => ac + selcys  (cytoplasm)
   Genes: Cbei_0577 or Cbei_4356

71. ASP4CL
   asp-L + h => ala-L + co2  (cytoplasm)
   Genes: Cbei_1924

72. AEPPAT
   2ameph + 2 h + pyr <=> ala-L + phosnacet  (cytoplasm)
   Genes: Cbei_4336

73. SPT
   pyr + ser-L <=> ala-L + hpyr  (cytoplasm)
   Genes: Cbei_0759

74. SGLYAT
   glx + ser-L <=> gly + hpyr  (cytoplasm)
   Genes: Cbei_0759

75. ATBCR
   nad + xol7ah3 => h + nadh + xol7ah2al  (cytoplasm)
   Genes: Cbei_0305

76. BPPH
   benzp + h2o => bz + h + pi  (cytoplasm)
   Genes: Cbei_4233

77. C140
   acACP + 18 h + 6 malACP + 12 nadph => 6 ACP + 6 co2 + 6 h2o + myrsACP + 12 nadp  (cytoplasm)

78. AGAT2_CB
   1ag3p_CB + 0.12 c17cycACP + 0.05 c19cycACP + 0.19 hdACP + 0.03 myrsACP + 0.04 olACP + 0.54 palmACP + 0.03 stracp => ACP + pa_CB  (cytoplasm)

79. CDS_CB
   ctp + h + pa_CB => cdpdag_CB + ppi  (cytoplasm)
   Genes: Cbei_1193

80. CDPDGP_CB
   cdpdag_CB + ser-L => cmp + h + ps_CB  (cytoplasm)
   Genes: Cbei_0572

81. PSD_CB
   h + ps_CB => co2 + pe_CB  (cytoplasm)
   Genes: Cbei_0018

82. PETOHM_CB
   amet + pe_CB => ahcys + h + pme_CB  (cytoplasm)

83. PLIPID
   0.271 pe_CB + 0.342 pg_CB + 0.784 pme_CB => plipid_met  (cytoplasm)

84. CLPNS2_CB
   cdpdag_CB + pg_CB => clpn_CB + cmp + h  (cytoplasm)
   Genes: Cbei_4589

85. CLPNS_CB
   2 pg_CB <=> clpn_CB + glyc  (cytoplasm)
   Genes: Cbei_4589

86. PGSA_CB
   cdpdag_CB + glyc3p <=> cmp + h + pgp_CB  (cytoplasm)
   Genes: Cbei_1215 or Cbei_3473

87. PGPP_CB
   h2o + pgp_CB => pg_CB + pi  (cytoplasm)

88. POLYGP
   h2o + 12 h + 12 pg_CB => 12 12dgr_CB + polygp  (cytoplasm)

89. DAGK_CB
   12dgr_CB + atp => adp + h + pa_CB  (cytoplasm)
   Genes: Cbei_0844

90. PAPA_CB
   h2o + pa_CB <=> 12dgr_CB + pi  (cytoplasm)
   Genes: Cbei_0844

91. TECHOIC
   0.129 atp + 0.129 h2o + 0.129 lys-L + 0.518 polygp + 0.129 uacgam => 0.129 adp + 0.129 pi + teich_met + 0.129 udp  (cytoplasm)

92. GAT1_CB
   0.12 c17cycACP + 0.05 c19cycACP + glyc3p + 0.19 hdACP + 0.03 myrsACP + 0.04 olACP + 0.54 palmACP + 0.03 stracp => 1ag3p_CB + ACP  (cytoplasm)

93. C160
   acACP + 21 h + 7 malACP + 14 nadph => 7 ACP + 7 co2 + 7 h2o + 14 nadp + palmACP  (cytoplasm)

94. C161
   acACP + 20 h + 7 malACP + 13 nadph => 7 ACP + 7 co2 + 7 h2o + hdACP + 13 nadp  (cytoplasm)

95. C17CYC
   amet + hdACP => ahcys + c17cycACP + h  (cytoplasm)

96. C180
   acACP + 24 h + 8 malACP + 16 nadph => 8 ACP + 8 co2 + 8 h2o + 16 nadp + stracp  (cytoplasm)

97. C181
   acACP + 23 h + 8 malACP + 15 nadph => 8 ACP + 8 co2 + 8 h2o + 15 nadp + olACP  (cytoplasm)

98. C197CYC
   amet + olACP => ahcys + c19cycACP + h  (cytoplasm)

99. C2M26DCOAHL
   c2m26dcoa + h2o => 3h26dm5coa  (cytoplasm)
   Genes: Cbei_2230 or Cbei_2231

100. CARBO
   2.057 udpg + 4.114 udpgal => carbo_met + 6.171 udp  (cytoplasm)

101. CAT2
   etoh + h2o2 => acald + 2 h2o  (cytoplasm)
   Genes: Cbei_4834

102. CBMK2
   atp + carbm => adp + cbp  (cytoplasm)
   Genes: Cbei_1969

103. CBPCAN
   can-L + cbp <=> pi + urdhs  (cytoplasm)
   Genes: Cbei_4938 or Cbei_2446 or Cbei_4521

104. CAVSUCC
   asp-L + atp + urdhs <=> amp + cansuc + h + ppi  (cytoplasm)
   Genes: Cbei_4515

105. CBXND
   cbxnspmdn + 2 h => co2 + nspmdn  (cytoplasm)
   Genes: Cbei_4408

106. CDCTAH
   h2o + h + tdchola => chola + taur  (cytoplasm)
   Genes: Cbei_3673

107. CDPC6MT
   amet + codhpre6 => ahcys + copre7  (cytoplasm)
   Genes: Cbei_2314 or Cbei_2313

108. CPC7MT
   amet + copre7 => ahcys + co2 + copre8 + h  (cytoplasm)
   Genes: Cbei_2314 or Cbei_2313

109. CMHMSADH
   h2o + hydcarrbmetmucsa + nad <=> cmethydmuc + nadh  (cytoplasm)
   Genes: Cbei_0674

110. 5C2HI
   cmethydmuc => h + opet  (cytoplasm)
   Genes: Cbei_4954

111. 4 carboxymuconolactone decarboxylase, EC 4.1.1.44
   2c25dho => 5odhf2a + co2 + h  (cytoplasm)
   Genes: Cbei_2729 or Cbei_2372 or Cbei_1502 or Cbei_3752

112. ABHYDFLD
   5odhf2a + h2o <=> 3oxoadp + h  (cytoplasm)
   Genes: Cbei_3238

113. CYRDAS2
   2 atp + cobya + 2 gln-L + 2 h2o => 2 adp + co2dam + 2 glu-L + 2 h + 2 pi  (cytoplasm)
   Genes: Cbei_2310

114. CDFOR
   2 co2dam + fmnh2 <=> 2 co1dam + fmn + 2 h  (cytoplasm)
   Genes: Cbei_4044

115. TRACE
   0.217 coa + 0.212 fad + 0.365 fmn + 0.251 nad + 0.224 nadp + 0.374 thf => trace_met  (cytoplasm)

116. CYTDK5
   cytd + dgtp => cmp + dgdp + h  (cytoplasm)
   Genes: Cbei_2856 or Cbei_4512

117. CYTDK6
   cytd + dttp => cmp + dtdp + h  (cytoplasm)
   Genes: Cbei_2856 or Cbei_4512

118. CYTDK7
   cytd + dctp => cmp + dcdp + h  (cytoplasm)
   Genes: Cbei_2856 or Cbei_4512

119. CYTDK8
   cytd + dutp => cmp + dudp + h  (cytoplasm)
   Genes: Cbei_2856 or Cbei_4512

120. CYTDK9
   cytd + utp => cmp + h + udp  (cytoplasm)
   Genes: Cbei_1559 or Cbei_2856 or Cbei_4512

121. DARAISOM
   arab-D <=> xylu-D  (cytoplasm)
   Genes: Cbei_2389 or Cbei_4681

122. DDGKI
   dehyddglucn <=> diketdglucn  (cytoplasm)
   Genes: Cbei_0447 or Cbei_2458

123. DDGLNOR
   2ddglcn + h + nad <=> diketdglucn + nadh  (cytoplasm)
   Genes: Cbei_0460

124. DGCYC
   2 gtp <=> cdiGMP + 2 ppi  (cytoplasm)
   Genes: Cbei_1087 or Cbei_3314 or Cbei_3076 or Cbei_0654 or Cbei_2933 or Cbei_2900 or Cbei_4808 or Cbei_4701 or Cbei_4617 or Cbei_4238 or Cbei_4165 or Cbei_1769 or Cbei_3707

125. DGGHL
   celb + h2o => 2 glc-D  (cytoplasm)
   Genes: Cbei_3814 or Cbei_4566

126. LNMRNGLC
   h2o + lnmrn <=> accyhy + glc-D  (cytoplasm)
   Genes: Cbei_4566 or Cbei_1477 or Cbei_3814

127. LOTSTR
   h2o + lotstra <=> 2hdx2mbn + glc-D  (cytoplasm)
   Genes: Cbei_4566 or Cbei_1477 or Cbei_3814

128. MPPGH
   h2o + malt6p <=> g6p + glc-D  (cytoplasm)
   Genes: Cbei_4984 or Cbei_5018

129. DGPR
   g3p + h2o + nadp => 3pg + 2 h + nadph  (cytoplasm)
   Genes: Cbei_2282 or Cbei_2572

130. DHDPRx
   23dhdp + h + nadh => nad + thdp  (cytoplasm)
   Genes: Cbei_1795 or Cbei_2934

131. DHFAH
   56dihydro5fluor + h2o => fluroureid + 2 h  (cytoplasm)
   Genes: Cbei_1942 or Cbei_1970

132. DHNCHL
   dhnacoa + h2o => coa + dhna + 4 h  (cytoplasm)
   Genes: Cbei_3932

133. DHQD
   3dhq <=> 3dhsk + h2o  (cytoplasm)
   Genes: Cbei_3627 or Cbei_4570

134. SHK3D
   3dhsk + h + nadph => nadp + skm  (cytoplasm)
   Genes: Cbei_4572

135. SHK3Dx
   3dhsk + h + nadh => nad + skm  (cytoplasm)
   Genes: Cbei_4572

136. DIMBOA
   dimboagluc + h2o => dimboa + glc-D  (cytoplasm)
   Genes: Cbei_4566 or Cbei_1477 or Cbei_3814

137. DMPOR
   23dhmp + nadp <=> 3h3mop + nadph  (cytoplasm)
   Genes: Cbei_0218

138. DNA
   4.394 atp + 1.12 datp + 0.516 dctp + 0.516 dgtp + 1.12 dttp + 4.394 h2o => 4.394 adp + dna_met + 4.394 pi + 3.242 ppi  (cytoplasm)

139. DNOR
   16 atp + 4 fdxrd + 16 h2o + n2 => 16 adp + 4 fdxox + h2 + 6 h + 2 nh4 + 16 pi  (cytoplasm)
   Genes: Cbei_0632 or Cbei_0631 or Cbei_0623 or Cbei_0621 or Cbei_0620 or Cbei_0613 or Cbei_0612 or Cbei_2005 or Cbei_2004 or Cbei_2003 or Cbei_2002 or Cbei_1999

140. DXPRI
   2me4p + nadp <=> dxyl5p + h + nadph  (cytoplasm)
   Genes: Cbei_1195

141. EHGLAT2_D
   e4hglu + oaa => 4h2oglt + asp-D  (cytoplasm)
   Genes: Cbei_2762

142. EHIT
   2chl4hydxy6am235tria + h2o <=> 24dhydxy6am135tria + hcl  (cytoplasm)
   Genes: Cbei_2067

143. FDXNH
   fdxrd + 2 h => fdxox + h2  (cytoplasm)
   Genes: Cbei_0327 or Cbei_4000 or Cbei_3796

144. FDXNRy
   fdxrd + h + nadp => fdxox + nadph  (cytoplasm)
   Genes: Cbei_0661 or Cbei_2182

145. FMETD
   fmet + h2o <=> for + met-L  (cytoplasm)
   Genes: Cbei_3511

146. FDHy
   for + nadp => co2 + nadph  (cytoplasm)
   Genes: Cbei_3801

147. FODR
   3 fdxrd + 8 h + no2 => 3 fdxox + 2 h2o + nh4  (cytoplasm)
   Genes: Cbei_0832 or Cbei_3024

148. FOLR2x
   fol + nadh => dhf + nad  (cytoplasm)
   Genes: Cbei_4953

149. DHFRx
   dhf + h + nadh => nad + thf  (cytoplasm)
   Genes: Cbei_4953

150. G3PD3
   fad + glyc3p => dhap + fadh2  (cytoplasm)
   Genes: Cbei_4508

151. XYLPL
   xu1p <=> dhap + gcald + 3 h  (cytoplasm)
   Genes: Cbei_0454

152. GLYOR
   12ethd + nad <=> gcald + 3 h + nadh  (cytoplasm)
   Genes: Cbei_0455

153. GARFT2
   gar + h2o + methf => fgam + 2 h + thf  (cytoplasm)
   Genes: Cbei_1058

154. GCAH
   gchola + h2o => cholate + gly + h  (cytoplasm)
   Genes: Cbei_3673

155. GDCAH
   glycdchol + h2o => deoxchlac + gly  (cytoplasm)
   Genes: Cbei_3673

156. GHDCAH
   gdchola + h2o + h => chola + gly  (cytoplasm)
   Genes: Cbei_3673

157. GLCHL
   glcn <=> 2ddglcn + h2o  (cytoplasm)
   Genes: Cbei_4845

158. GLYCDH
   glyald + h2o + nad => glyc-R + 2 h + nadh  (cytoplasm)
   Genes: Cbei_0727 or Cbei_1953

159. GLYCNH
   chitin + h2o => acgam  (cytoplasm)
   Genes: Cbei_2830

160. GNGH
   cel + h2o => glc-D  (cytoplasm)
   Genes: Cbei_3814 or Cbei_4566

161. GT15HPETEOR
   15HPET + 2 gthrd + h => gthox + h2o + hete  (cytoplasm)
   Genes: Cbei_0389 or Cbei_0777

162. GT5HPETEOR
   5HPET + 2 gthrd + h <=> 5hete + gthox + h2o  (cytoplasm)
   Genes: Cbei_0389 or Cbei_0777

163. GTP89H
   gtp + h2o + h => faptp  (cytoplasm)
   Genes: Cbei_2540

164. FAPNTPDH
   faptp + h2o => for + 2 h + ptp  (cytoplasm)
   Genes: Cbei_2540

165. HACD
   3hacoa + nad <=> 3oacoa + h + nadh  (cytoplasm)
   Genes: Cbei_0325

166. HIPADC
   h + hydisphtac => co2 + saliac  (cytoplasm)
   Genes: Cbei_4408

167. HISTOR
   histd + nad => 3 h + histdal + nadh  (cytoplasm)
   Genes: Cbei_1317

168. HISTDOR
   h2o + histdal + nad => his-L + nadh  (cytoplasm)
   Genes: Cbei_1317

169. HPCOAHL
   3hydroxyCoA <=> 3mb2coa + h2o + 2 h  (cytoplasm)
   Genes: Cbei_2230 or Cbei_2231

170. HPPCL
   34hpp + h => 4hoxpacd + co2  (cytoplasm)
   Genes: Cbei_4408

171. HPRO
   1p3h5c + 2 h + nadph => 4hpro-LT + nadp  (cytoplasm)
   Genes: Cbei_5077

172. HPTHONADOR
   4hydxy5phenyltetra13ox2one + nad => 5phenyl13ox24dione + 2 h + nadh  (cytoplasm)
   Genes: Cbei_0305

173. ICOR
   icit + nadp <=> h + nadph + oxsucc  (cytoplasm)
   Genes: Cbei_4199

174. KETOLAC
   h2o + ketolac => glc-D + ketoglact  (cytoplasm)
   Genes: Cbei_1232

175. LCAR
   12ppd + nad <=> 3 h + lald-L + nadh  (cytoplasm)
   Genes: Cbei_0455

176. LCAD
   h2o + lald-L + nad => 2 h + lac-L + nadh  (cytoplasm)
   Genes: Cbei_0729

177. MBS
   h2o + manntri => gal + 11 h + melib  (cytoplasm)
   Genes: Cbei_4359

178. STGH
   h2o + styse <=> gal + 14 h + raffin  (cytoplasm)
   Genes: Cbei_4359

179. N2AAPR
   h + n2aap + nadph => n2aasa + nadp + pi  (cytoplasm)
   Genes: Cbei_4517

180. NMRPH
   h2o + nmn => pi + rnam  (cytoplasm)
   Genes: Cbei_1007

181. NNAT
   atp + h + nicrnt <=> dnad + ppi  (cytoplasm)
   Genes: Cbei_0513

182. OPGLCSYLT
   adpglc => adp + amyls + h  (cytoplasm)
   Genes: Cbei_4908

183. GLUCT
   2 amyls => strch  (cytoplasm)
   Genes: Cbei_4909

184. GLCSYLT
   2 pi + 2 strch => 2 amyls + 2 g1p  (cytoplasm)
   Genes: Cbei_0865 or Cbei_4907

185. PC1MT
   amet + pre1 => ahcys + dscl  (cytoplasm)
   Genes: Cbei_1286

186. CPC4MT2
   amet + dscl => ahcys + 2 h + prcr3a  (cytoplasm)
   Genes: Cbei_2315

187. PC3MT
   amet + prcr3b => ahcys + 2 h + prcr4  (cytoplasm)
   Genes: Cbei_1257

188. PC4MT
   amet + prcr4 => ahcys + 2 h + prcr5  (cytoplasm)
   Genes: Cbei_2316

189. PRCR5MT
   amet + h2o + prcr5 => ac + ahcys + h + prcr6a  (cytoplasm)
   Genes: Cbei_2315

190. PC6R
   h + nadph + prcr6a => nadp + prcr6y  (cytoplasm)
   Genes: Cbei_1258

191. PC6MT
   2 amet + prcr6y => 2 ahcys + co2 + 2 h + prcr8x  (cytoplasm)
   Genes: Cbei_2314 or Cbei_2313

192. PC8MM
   h + prcr8x => hgbrn  (cytoplasm)
   Genes: Cbei_2311

193. HBADS
   2 atp + 2 gln-L + 2 h2o + hgbrn => 2 adp + 2 glu-L + 2 h + hgbam + 2 pi  (cytoplasm)
   Genes: Cbei_2310

194. PFK4
   ctp + tag6p-D => cdp + h + tagdp-D  (cytoplasm)
   Genes: Cbei_0998 or Cbei_4852

195. PFK5
   tag6p-D + utp => h + tagdp-D + udp  (cytoplasm)
   Genes: Cbei_0998 or Cbei_4852

196. PFK6
   itp + tag6p-D => h + idp + tagdp-D  (cytoplasm)
   Genes: Cbei_0998 or Cbei_4852

197. PHCHHL
   2ins + 3 h <=> dketdeoinos + h2o  (cytoplasm)
   Genes: Cbei_4546

198. PHCHI
   2ins + 4 h <=> dkdi + h2o  (cytoplasm)
   Genes: Cbei_4546

199. DKH
   dkdi + h2o <=> dkh + 2 h  (cytoplasm)
   Genes: Cbei_4548

200. DDGPT
   atp + dkh => adp + dkh6p + 2 h  (cytoplasm)
   Genes: Cbei_4550

201. DKGPDAPL
   dkh6p => dhap + 2 h + msa  (cytoplasm)
   Genes: Cbei_4551

202. PNQMT
   amet + demethphyquin => ahcys + h + phyQ  (cytoplasm)
   Genes: Cbei_2963

203. PNTK2
   4pcys + atp => 4ppcys + adp + 4 h  (cytoplasm)
   Genes: Cbei_0102

204. PNTOLAC
   ala-B + pntolac-R => h + pnto-R  (cytoplasm)
   Genes: Cbei_2609

205. PPAK
   atp + ppa <=> adp + ppap  (cytoplasm)
   Genes: Cbei_1165

206. PPDMCNADOR
   2phenyl13pdmc + nad => 3carbam2phenyl + 2 h + nadh  (cytoplasm)
   Genes: Cbei_0305

207. PPPAM
   acnam + pi <=> acmana + h2o + pep  (cytoplasm)
   Genes: Cbei_4278

208. ANM9PS
   aman6p + h2o + h + pep <=> anm9p + pi  (cytoplasm)
   Genes: Cbei_4278

209. PEPPM
   pep <=> 3pop  (cytoplasm)
   Genes: Cbei_4338

210. POPT
   gdp + h + pep => gtp + pyr  (cytoplasm)
   Genes: Cbei_1412 or Cbei_4851

211. ALPL
   alac-S + thmpp <=> hethmpp + pyr  (cytoplasm)
   Genes: Cbei_2730 or Cbei_2868 or Cbei_2647 or Cbei_0212

212. AHBPL
   2obut + hethmpp <=> 2ahbut + thmpp  (cytoplasm)
   Genes: Cbei_2730 or Cbei_2868 or Cbei_2647 or Cbei_0212

213. AHBNOOR
   2ahbut + h => 3h3mop  (cytoplasm)
   Genes: Cbei_0218

214. TDPAT
   h + pyr + thmpp => co2 + hethmpp  (cytoplasm)
   Genes: Cbei_2730 or Cbei_2868 or Cbei_0212 or Cbei_2647

215. PROTDIS
   2mecdp + protdith => h2mb4p + h2o + h + protdis  (cytoplasm)
   Genes: Cbei_1197

216. DMADPDH
   h2mb4p + h + nadph => dmpp + h2o + nadp  (cytoplasm)
   Genes: Cbei_2545

217. IPDPOR
   h2mb4p + h + nadph => h2o + ipdp + nadp  (cytoplasm)
   Genes: Cbei_2545

218. DCPPPT
   dcppp + ipdp => ppi + udcpdp  (cytoplasm)
   Genes: Cbei_1192 or Cbei_1282

219. GFDPS
   ggdp + ipdp => gfdp + ppi  (cytoplasm)
   Genes: Cbei_2455

220. HEXDPS
   gfdp + ipdp => hexdp + ppi  (cytoplasm)
   Genes: Cbei_2455

221. GGDPT
   ipdp + ttc-ggdp => ppi + ptppp  (cytoplasm)
   Genes: Cbei_1192

222. PTPPPT
   ipdp + ptppp => hxppp + ppi  (cytoplasm)
   Genes: Cbei_1192

223. HXPPPT
   hxppp + ipdp => hptppp + ppi  (cytoplasm)
   Genes: Cbei_1192

224. HPTPPPT
   hptppp + ipdp => otppp + ppi  (cytoplasm)
   Genes: Cbei_1192

225. OTPPPT
   ipdp + otppp => nnppp + ppi  (cytoplasm)
   Genes: Cbei_1192

226. NNPPPT
   ipdp + nnppp => dcppp + ppi  (cytoplasm)
   Genes: Cbei_1192

227. IPDP
   7 ipdp + ttc-ggdp => 7 ppi + udcpdp  (cytoplasm)
   Genes: Cbei_1192 or Cbei_1282

228. PRPNCOAHYD
   3hpcoa <=> h2o + prpncoa  (cytoplasm)
   Genes: Cbei_2230 or Cbei_2231

229. PYNP2
   pi + uri <=> r1p + ura  (cytoplasm)
   Genes: Cbei_3129

230. PART
   5FU + 4 h + r1p => 5fluoro + pi  (cytoplasm)
   Genes: Cbei_3129

231. FRDK
   5fluoro + atp => 5fluoromp + adp + 2 h  (cytoplasm)
   Genes: Cbei_2856 or Cbei_4512

232. PYRCL
   hydetecarb => co2 + pyr  (cytoplasm)
   Genes: Cbei_4408

233. RBFS
   4r5au + db4p => dmlz + 2 h2o + pi  (cytoplasm)
   Genes: Cbei_1225 or Cbei_1227

234. RNA
   2.419 atp + 0.387 ctp + 0.562 gtp + 1.25 h2o + 0.991 utp => 1.25 adp + 1.25 pi + 3.109 ppi + rna_met  (cytoplasm)

235. SDR
   diacet + h + nadh <=> actn-R + nad  (cytoplasm)
   Genes: Cbei_3904

236. T2M26DCOAHL
   h2o + t2m26dcoa => 3h26dm5coa  (cytoplasm)
   Genes: Cbei_2230 or Cbei_2231

237. TAGUR
   h + nadh + tagur <=> altrn + nad  (cytoplasm)
   Genes: Cbei_1833 or Cbei_1838

238. TDCAH
   h2o + taurdchol => deoxchlac + taur  (cytoplasm)
   Genes: Cbei_3673

239. TDMR
   gdprham + nadp <=> gdporham + 2 h + nadph  (cytoplasm)
   Genes: Cbei_2579 or Cbei_4752

240. THFORx
   fol + h + 2 nadh => 2 nad + thf  (cytoplasm)
   Genes: Cbei_4953

241. THFORy
   fol + h + 2 nadph => 2 nadp + thf  (cytoplasm)
   Genes: Cbei_4953

242. TRSARy
   2h3oppan + h + nadph => glyc-R + nadp  (cytoplasm)
   Genes: Cbei_1311

243. UABIHL
   3aib + co2 + nh4 => 3uib + h2o + 2 h  (cytoplasm)
   Genes: Cbei_1944

244. UAMAGLL2
   alaala + atp + uAgl => adp + 2 h + pi + uagglaa  (cytoplasm)
   Genes: Cbei_1581

245. PAPPT5
   3 h + uagglaa + udcpp <=> muracglaadpund + ump  (cytoplasm)
   Genes: Cbei_1582

246. PAPPT6
   h + muracglaadpund + uacgam <=> udp + unddpamagaglaa  (cytoplasm)
   Genes: Cbei_4320

247. UDAMAGAL2
   atp + nh4 + unddpamagaglaa => adp + h + pi + undpamagaiglaa  (cytoplasm)
   Genes: Cbei_0444 or Cbei_4206

248. UDPG3g12dgrGT_CB
   3g12dgr_CB + udpg => dgdcg_CB + h + udp  (cytoplasm)
   Genes: Cbei_0400

249. XYLK3
   atp + 2 h + xylu-L <=> adp + xu1p  (cytoplasm)
   Genes: Cbei_0445

Genes: Cbei_3512, Cbei_3724, Cbei_0379, Cbei_4882, Cbei_4711, Cbei_2100, Cbei_0216, Cbei_1071, Cbei_4316, Cbei_4794, Cbei_4954, Cbei_4647, Cbei_2360, Cbei_3238, Cbei_1268, Cbei_0411, Cbei_3630, Cbei_1264, Cbei_1077, Cbei_2754, Cbei_1165, Cbei_4281, Cbei_0322, Cbei_1792, Cbei_3835, Cbei_1386, Cbei_1221, Cbei_4189, Cbei_4336, Cbei_4573, Cbei_1922, Cbei_0218, Cbei_2730, Cbei_2868, Cbei_2647, Cbei_0212, Cbei_2540, Cbei_0766, Cbei_3543, Cbei_4408, Cbei_0305, Cbei_4933, Cbei_4410, Cbei_4347, Cbei_1917, Cbei_2128, Cbei_2077, Cbei_4278, Cbei_4352, Cbei_0577, Cbei_4356, Cbei_1924, Cbei_0203, Cbei_4233, Cbei_1075, Cbei_4006, Cbei_4609, Cbei_0204, Cbei_2421, Cbei_2230, Cbei_2231, Cbei_4516, Cbei_4834, Cbei_4515, Cbei_1969, Cbei_4938, Cbei_2446, Cbei_4521, Cbei_3673, Cbei_4044, Cbei_2314, Cbei_2313, Cbei_0572, Cbei_1193, Cbei_3515, Cbei_3217, Cbei_2295, Cbei_4589, Cbei_0674, Cbei_2729, Cbei_2372, Cbei_1502, Cbei_3752, Cbei_4614, Cbei_4612, Cbei_2654, Cbei_2653, Cbei_3834, Cbei_3833, Cbei_1921, Cbei_2315, Cbei_2310, Cbei_2856, Cbei_4512, Cbei_1559, Cbei_0844, Cbei_2389, Cbei_4681, Cbei_1192, Cbei_1282, Cbei_0447, Cbei_2458, Cbei_0460, Cbei_4550, Cbei_1087, Cbei_3314, Cbei_3076, Cbei_0654, Cbei_2933, Cbei_2900, Cbei_4808, Cbei_4701, Cbei_4617, Cbei_4238, Cbei_4165, Cbei_1769, Cbei_3707, Cbei_3814, Cbei_4566, Cbei_2282, Cbei_2572, Cbei_1795, Cbei_2934, Cbei_1942, Cbei_1970, Cbei_4953, Cbei_3932, Cbei_3627, Cbei_4570, Cbei_1477, Cbei_4551, Cbei_4548, Cbei_2545, Cbei_0632, Cbei_0631, Cbei_0623, Cbei_0621, Cbei_0620, Cbei_0613, Cbei_0612, Cbei_2005, Cbei_2004, Cbei_2003, Cbei_2002, Cbei_1999, Cbei_1195, Cbei_2762, Cbei_2067, Cbei_3801, Cbei_0327, Cbei_4000, Cbei_3796, Cbei_0661, Cbei_2182, Cbei_3511, Cbei_1006, Cbei_0832, Cbei_3024, Cbei_4508, Cbei_1058, Cbei_2455, Cbei_4845, Cbei_0865, Cbei_4907, Cbei_4909, Cbei_4204, Cbei_0727, Cbei_1953, Cbei_2830, Cbei_0455, Cbei_0389, Cbei_0777, Cbei_0325, Cbei_1317, Cbei_5077, Cbei_4199, Cbei_1232, Cbei_0729, Cbei_3438, Cbei_3719, Cbei_4359, Cbei_4984, Cbei_5018, Cbei_0099, Cbei_4228, Cbei_4517, Cbei_4520, Cbei_1007, Cbei_0513, Cbei_4908, Cbei_1582, Cbei_4320, Cbei_3129, Cbei_1286, Cbei_1257, Cbei_2316, Cbei_1258, Cbei_2311, Cbei_4338, Cbei_0998, Cbei_4852, Cbei_1215, Cbei_3473, Cbei_4546, Cbei_2963, Cbei_0102, Cbei_2609, Cbei_1412, Cbei_4851, Cbei_1539, Cbei_1197, Cbei_0018, Cbei_3402, Cbei_1164, Cbei_1225, Cbei_1227, Cbei_4409, Cbei_3904, Cbei_0759, Cbei_4572, Cbei_1833, Cbei_1838, Cbei_2579, Cbei_4752, Cbei_0331, Cbei_2114, Cbei_1311, Cbei_0332, Cbei_1944, Cbei_1581, Cbei_0444, Cbei_4206, Cbei_0400, Cbei_0445, Cbei_0454